Enzyme: chitinosanase
EC 3.2.1.229
Class: Hydrolases > Glycosylases > Glycosidases, i.e. enzymes that hydrolyse O- and S-glycosyl compounds
Systematic name: partially acetylated chitosan endo glucsamino-N-acetylglucosaminohydrolase (configuration-inverting)
Also called: chitosan hydrolase (ambiguous)

[Reaction]
Xm-(1->4)-beta-D-GlcpN-(1->4)-beta-D-GlcpNAc-(1->4)-Xn + H2O = Xm-(1->4)-beta-D-GlcpN-(1->4)-alpha-D-GlcpNAc + Xn

[Substrates]
Xm-(1->4)-beta-D-GlcpN-(1->4)-beta-D-GlcpNAc-(1->4)-Xn; H2O

[Products]
Xm-(1->4)-beta-D-GlcpN-(1->4)-alpha-D-GlcpNAc; Xn

[Comment]
The enzyme is an endo hydrolase that cleaves after the GlcN-GlcNAc diad in partially acetylated chitosan with subsite -2 specific for GlcN and subsite -1 specific for GlcNAc. The enzyme does not cleave fully deacetylated chitosans which are cleaved by chitosanases (EC 3.2.1.132) and glucosaminidases (EC 3.2.1.165) or fully acetylated chitins which are cleaved by chitinases (EC 3.2.1.14, EC 3.2.1.200, EC 3.2.1.201, EC 3.2.1.202) and N-acetylglucosaminidases (EC 3.2.1.52). The protein was found in the medium in which the plant pathogenic fungus Alternaria alternata was grown.

[History]
EC 3.2.1.229 created 2025

[References]
Kohlhoff M et al. Chitinosanase: A fungal chitosan hydrolyzing enzyme with a new and unusually specific cleavage pattern. Carbohydr Polym 174:1121-1128 (2017) PMID:28821036
